A glycan

[Properties]
- Mass: 738.9
- Composition: (LCym)5

Name of this glycan: (LCym)5
KEGG glycan G10378

[Cross-references]
- CCSD
- :
- 15671
- 15681
- 15683
- 15684
- GlyTouCan:
- G62119QM
- JCGGDB:
- JCGG-STR015319
